Organism: Danio rerio
Specific function: Scaffolding protein that enhances integrin activation mediated by TLN1 and/or TLN2, but activates integrins only weakly by itself. Binds to membranes enriched in phosphoinositides. Enhances integrin-mediated cell adhesion onto the extracellular matrix and cell spreading; this requires both its ability to interact with integrins and with phospholipid membranes. Required for the assembly of focal adhesions. Participates in the connection between extracellular matrix adhesion sites and the actin cytoskeleton and also in the orchestration of actin assembly and cell shape modulation. Plays a role in the TGFB1 and integrin signaling pathways. Stabilizes active CTNNB1 and plays a role in the regulation of transcription mediated by CTNNB1 and TCF7L2/TCF4 and in Wnt signaling (By similarity). Required for normal embryonic development, including normal heart morphogenesis and normal angiogenesis.
Domains: PH (PF00169), FERM_M (PF00373), Kindlin_2_N (PF18124)

## Associated metabolites
Phosphatidylinositol 3,4,5-trisphosphate

## Gene Ontology
Biological process: cardiac muscle tissue morphogenesis; cytoskeleton organization; cell migration; integrin-mediated signaling pathway; cell-matrix adhesion; Wnt receptor signaling pathway; angiogenesis; regulation of cell shape
Cellular component: extrinsic to internal side of plasma membrane; lamellipodium membrane; cell cortex; cell-substrate junction; intercalated disc; focal adhesion; cytoskeleton; I band; cell surface; nucleus
Molecular function: integrin binding; lipid binding

## References
PMID 23594743, PMID 18174465, PMID 21378273

Protein: Fermitin family homolog 2 (gene FERMT2, UniProt F1Q8X5, HMDBP14123); also called Kindlin-2